ACOT13: pathway-derived functional interactions
Reactome functional interaction network. Organism: Homo sapiens.

ACOT13 is acted on by [activation] PCTP.
ACOT13 is acted on by [expression control] HNF4A.